IL3RA: pathway-derived functional interactions
Reactome functional interaction network. Organism: Homo sapiens.

IL3RA acts on [activation, catalysis, same complex, shared input] SHC1.
IL3RA acts on [activation, same complex, shared input] GRB2, PIK3CA, PIK3R1, STAT5A, STAT5B.
IL3RA acts on [catalysis, same complex, shared input] PIK3CB, SOS1.
IL3RA acts on [catalysis] HRAS, IRS1, IRS2, KRAS, NRAS, SLA2, SOS2.
IL3RA acts on and is acted on by [catalysis, same complex, shared input] CSF2RB, IL3, JAK2.
IL3RA acts on and is acted on by [catalysis, shared input] CSF2, CSF2RA, IL5, IL5RA.
IL3RA is acted on by [activation, catalysis] PRKACA.
IL3RA is acted on by [activation] PRKACB, PRKACG.
IL3RA is functionally linked, without direction, to [same complex, shared input] CXCL8, CXCR2, GAB2, IL12RB1, IL12RB2, IL15, IL21, IL2RB, IL6ST, INPP5D, INPPL1, PIK3CD, PTPN6, YWHAZ.
IL3RA is functionally linked, without direction, to [same complex] CSK.
IL3RA is inhibited by (-) [inhibition, same complex, shared input] PTPN11.